Reaction: CoA (MNXM727276) + an O-acylpseudotropine (MNXM96089) = Acyl-CoA (MNXM729261) + pseudotropine (MNXM733337)
Not balanced or not checked.
Compounds:
- CoA (MNXM727276; chebi:57287), C21H32N7O16P3S, charge -4, SMILES CC(C)(COP(=O)([O-])OP(=O)([O-])OC[C@H]1O[C@@H](N2C=NC3=C2N=CN=C3N)[C@H](O)[C@@H]1OP(=O)([O-])[O-])[C@@H](O)C(=O)NCCC(=O)NCCS
- an O-acylpseudotropine (MNXM96089; chebi:52657), C9H14NO2*, charge 0, SMILES [*]C(=O)O[C@@H]1C[C@H]2CC[C@@H](C1)N2C
- Acyl-CoA (MNXM729261; seedM:cpd11611), C22H31N7O17P3S*, charge -4, SMILES [*]C(=O)SCCNC(=O)CCNC(=O)[C@H](O)C(C)(C)COP(=O)([O-])OP(=O)([O-])OC[C@H]1O[C@@H](N2C=NC3=C(N)N=CN=C32)[C@H](O)[C@@H]1OP(=O)([O-])[O-]
- pseudotropine (MNXM733337; chebi:57493), C8H16NO, charge 1, SMILES C[NH+]1[C@@H]2CC[C@H]1C[C@H](O)C2

The same reaction in each source database:
- ModelSEED: Pseudotropine + Acyl-CoA = CoA + H+ + O-Acylpseudotropine

Names: acyl-CoA:pseudotropine O-acyltransferase; R08713; pseudotropine acyltransferase
EC numbers: 2.3.1.186 (pseudotropine acyltransferase)
Source identifiers: ModelSEED rxn14300
MetaNetX MNXR150401
